MNXR180055: TR_met10_c_m

Reaction: (S)-2-ethyl-2-hydroxy-3-oxobutanoate [side 1] = (S)-2-ethyl-2-hydroxy-3-oxobutanoate [side 2]
Mass and charge balanced. Transport between compartments.
Compounds:
- (S)-2-ethyl-2-hydroxy-3-oxobutanoate (MNXM726902; chebi:49256), C6H9O4, charge -1, SMILES CC[C@](O)(C(C)=O)C(=O)[O-]

The same reaction in each source database:
- ModelSEED rxn31788 (TR_met10_c_m): 2-Aceto-2-hydroxybutanoate [inside] = 2-Aceto-2-hydroxybutanoate [outside]
